novichok
Homo sapiens, Comparative Toxicogenomics Database, MeSH C000628281

Novichok binds to protein:
- DDC, GAD1, GAD2, HDC (PMID 35151785)

Novichok results in decreased activity of protein:
- ACHE, BCHE (PMID 38446233)

Interactions in context:
- novichok binds to [DDC protein binds to Pyridoxal Phosphate] (PMID 35151785)
- novichok binds to [GAD1 protein binds to Pyridoxal Phosphate] (PMID 35151785)
- novichok binds to [GAD2 protein binds to Pyridoxal Phosphate] (PMID 35151785)
- novichok binds to [HDC protein binds to Pyridoxal Phosphate] (PMID 35151785)

Effects on cell and tissue processes:
- novichok inhibits the reaction [[Tretinoin results in increased neuron differentiation] which results in increased activity of ACHE protein], in Neurons, Cell Line, Tumor (PMID 37221426)
